hsa-miR-4747-3p
Homo sapiens, miRTarBase

Content: experimentally tested microRNA to target interactions; genes are those of the organism named

Weak evidence from HITS-CLIP, PMID 19536157 (1):
PTGR2

Weak evidence from HITS-CLIP, PMID 23313552 (3):
- FOLR1 (folate receptor alpha)
- HNRNPA1L2 (heterogeneous nuclear ribonucleoprotein A1 like 2)
- HNRNPA1 (heterogeneous nuclear ribonucleoprotein A1)

Weak evidence from HITS-CLIP, PMID 23824327 (4):
- FAT3 (FAT atypical cadherin 3)
- GAPDHP44 (glyceraldehyde 3 phosphate dehydrogenase pseudogene 44)
- MED16 (mediator complex subunit 16)
- POLR1G (RNA polymerase I subunit G)

Weak evidence from HITS-CLIP, PMID 27418678 (1):
RAB3IP

Weak evidence from PAR-CLIP, PMID 20371350 (5):
- ATM (ATM serine/threonine kinase)
- FHIP1A (FHF complex subunit HOOK interacting protein 1A)
- GRPEL2 (GrpE like 2, mitochondrial)
- PHF21B (PHD finger protein 21B)
- SRSF2 (serine and arginine rich splicing factor 2)

Weak evidence from PAR-CLIP, PMID 21572407 (2):
MAP3K21, RBBP6

Weak evidence from PAR-CLIP, PMID 22012620 (2):
- WASF3 (WASP family member 3)
- TWNK (twinkle mtDNA helicase)

Weak evidence from PAR-CLIP, PMID 22291592 (11):
ANKRD65 ATP2B4 CDK1 KCNC3 MORN3 NKX2-5 RGS6 SLC12A7 SLC39A2 STK40 ZNF607

Weak evidence from PAR-CLIP, PMID 23446348 (2):
- TLK2 (tousled like kinase 2)
- XRN1 (5'-3' exoribonuclease 1)

Weak evidence from PAR-CLIP, PMID 23592263 (8):
GPR156, GPRIN1, HPCAL1, LLGL2, RAB2A, RAB5B, YRDC, ZBTB45

Weak evidence from PAR-CLIP, PMID 24398324 (1):
SLC2A1

Weak evidence from PAR-CLIP, PMID 26701625 (5):
- CSK (C-terminal Src kinase)
- H2AX (H2A.X variant histone)
- IBA57 (iron-sulfur cluster assembly factor IBA57)
- LYPLA2 (lysophospholipase 2)
- NFIC (nuclear factor I C)

Weak evidence from PAR-CLIP, PMID 27292025 (1):
- MFAP5 (microfibril associated protein 5)
